Monobactam biosynthesis in Ogataea polymorpha
Subsystem of hanpo-GEM, a genome-scale metabolic model of Ogataea polymorpha. It holds 3 reactions and 3 genes.

- ATP + L-aspartate => 4-phospho-L-aspartate + ADP in the cytoplasm. aspartate kinase (EC 2.7.2.4), encoded by Hanpo2_76258. PMID 9315655.
- 4-phospho-L-aspartate + H+ + NADPH => L-aspartate 4-semialdehyde + NADP(+) + phosphate in the cytoplasm. aspartate-semialdehyde dehydrogenase (EC 1.2.1.11), encoded by Hanpo2_17263. PMID 2570346.
- ATP + H+ + sulphate => 5'-adenylyl sulfate + diphosphate in the cytoplasm. sulfate adenylyltransferase (EC 2.7.7.4), encoded by Hanpo2_16498. PMID 197388.

Genes: Hanpo2_76258, Hanpo2_17263, Hanpo2_16498